Protein: EPHB2 (EPH receptor B2)
Species: Homo sapiens
Database: PhosphoSitePlus regulatory sites
Protein type: EC 2.7.10.1; KINASE; Kinase, protein; Membrane protein, integral; Protein kinase, TK; Protein kinase, tyrosine (receptor); Tumor suppressor
UniProt: P29323

Modified sites with a known effect (2):
- Y504 phosphorylation: GLKAGAIyVFQVRAR | domain fn3 | function: molecular association, regulation; intracellular localization | protein binding: NMDAR1 (induced) | note: cell surface,retain NMDARs to spine synapse, pathological pain, mechanical hypersensitivity | PMID 28719605
- K891 ubiquitylation: IRNPNSLkAMAPLSS | function: molecular association, regulation | process: autophagy, induced | protein binding: MAP1LC3B2 (induced) | PMID 33280498
